Left side:
- an N-acyl-15-methylhexadecasphing-4-enine-1-phosphate [N-acyl-15-methylhexadecasphing-4-enine-1-phosphate(2−)]: CHEBI:71156; formula C18H33NO6PR, charge -2; SMILES *C(=O)N[C@@H](COP(=O)([O-])[O-])[C@H](O)/C=C/CCCCCCCCCC(C)C
- H2O [water]: CHEBI:15377; formula H2O, charge 0; SMILES O
Right side:
- an N-acyl-15-methylhexadecasphing-4-enine [N-acyl-15-methylhexadecasphing-4-enine]: CHEBI:70846; formula C18H34NO3R, charge 0; SMILES *C(=O)N[C@@H](CO)[C@H](O)/C=C/CCCCCCCCCC(C)C
- phosphate [hydrogenphosphate]: CHEBI:43474; formula HO4P, charge -2; SMILES O=P([O-])([O-])O
Reaction SMILES (left to right): *C(=O)N[C@@H](COP(=O)([O-])[O-])[C@H](O)/C=C/CCCCCCCCCC(C)C.[H]O[H]>>*C(=O)N[C@@H](CO)[C@H](O)/C=C/CCCCCCCCCC(C)C.O=P([O-])([O-])O
Status: approved, chemically balanced.

These participants make up RHEA:34831: an N-acyl-15-methylhexadecasphing-4-enine-1-phosphate + H2O = an N-acyl-15-methylhexadecasphing-4-enine + phosphate
